MEIS1: innate immunity interactions
Curated in InnateDB. Organism: Homo sapiens.

- HOXA9 interacts with MEIS1 (physical association). coimmunoprecipitation, monocyte, histiocytic lymphoma cell, PMID 10082572; affinity chromatography technology, PMID 10082572
- LYL1 interacts with MEIS1 (physical association; MEIS1 dna). chromatin immunoprecipitation array, lymphocyte, chronic myeloid leukemia cell line, PMID 18160048
- MEIS1 interacts with CREB1 (physical association; MEIS1 dna). chromatin immunoprecipitation array, lymphocyte, chronic myeloid leukemia cell line, PMID 18160048
- MEIS1 interacts with PBX1 (physical association). affinity chromatography technology, PMID 20237320; anti bait coimmunoprecipitation, testicular cancer cell line, PMID 19799567
- PBX1 interacts with MEIS1 (physical association; MEIS1 dna). chromatin immunoprecipitation assay, epithelial cell, ovary adenocarcinoma cell line, PMID 27590741